Reaction: angiotensin I (MNXM10710) + H2O (WATER) = L-histidyl-L-leucine (MNXM1094943) + angiotensin II (MNXM3036)
Mass and charge balanced.
Compounds:
- angiotensin I (MNXM10710; chebi:147350), C62H89N17O14, charge 0, SMILES CC[C@H](C)[C@H](NC(=O)[C@H](CC1=CC=C(O)C=C1)NC(=O)[C@@H](NC(=O)[C@H](CCCNC(N)=[NH2+])NC(=O)[C@@H]([NH3+])CC(=O)[O-])C(C)C)C(=O)N[C@@H](CC1=CN=CN1)C(=O)N1CCC[C@H]1C(=O)N[C@@H](CC1=CC=CC=C1)C(=O)N[C@@H](CC1=CNC=N1)C(=O)N[C@@H](CC(C)C)C(=O)[O-]
- H2O (WATER; mnx:WATER), H2O, charge 0, SMILES [H]O[H]
- L-histidyl-L-leucine (MNXM1094943; chebi:147392), C12H20N4O3, charge 0, SMILES CC(C)C[C@H](NC(=O)[C@@H]([NH3+])CC1=CNC=N1)C(=O)[O-]
- angiotensin II (MNXM3036; chebi:58506), C50H71N13O12, charge 0, SMILES CC[C@H](C)[C@H](NC(=O)[C@H](CC1=CC=C(O)C=C1)NC(=O)[C@@H](NC(=O)[C@H](CCCNC(N)=[NH2+])NC(=O)[C@@H]([NH3+])CC(=O)[O-])C(C)C)C(=O)N[C@@H](CC1=CN=CN1)C(=O)N1CCC[C@H]1C(=O)N[C@@H](CC1=CC=CC=C1)C(=O)[O-]

The same reaction in each source database:
- MetaCyc: angiotensin-1 + H2O => angiotensin-2 + L-histidyl-L-leucine
- Rhea: angiotensin I + H2O = L-histidyl-L-leucine + angiotensin II
- SABIO-RK: H2O + Angiotensin I = Angiotensin II + His-Leu
- ModelSEED: H2O + Angiotensin I = Angiotonin + His-Leu

Names: peptidyl-dipeptidase A; chymase
EC numbers: 3.4.15.1 (peptidyl-dipeptidase A); 3.4.21.39 (chymase)
Source identifiers: MetaCyc RXN-19946, Rhea 63560, SABIO-RK 11722, ModelSEED rxn48423
MetaNetX MNXR130736
